Organism: Homo sapiens
Source: PhosphoSitePlus regulatory sites

Modified sites with a known effect (2):
- K39 acetylation: FFSFLRRkTDFFIGG | domain Nudc_N | process: cell cycle regulation | PMID 24069238
- T40 phosphorylation: FSFLRRKtDFFIGGE | domain Nudc_N | process: cell cycle regulation | note: regulates cytokinesis | PMID 27074040

Protein: NUDC (nuclear distribution C, dynein complex regulator)
Protein type: Cell cycle regulation; Cytoskeletal
UniProt: Q9Y266
